MNXR161743: Phospholipid: diacylglycerol acyltransferase (14:0/16:1(9Z)/16:0)

Reaction: 1,2-Diacyl-sn-glycerol(14:0/16:1(9Z)) (MNXM1091499) + Phosphatidylcholine(18:0/16:0) (MNXM1093749) = 1-18:0-2-lysophosphatidylcholine (MNXM1091651) + Triacylglycerol (14:0/16:1(9Z)/16:0) (MNXM1094159)
Not balanced or not checked.
Compounds:
- 1,2-Diacyl-sn-glycerol(14:0/16:1(9Z)) (MNXM1091499; biggM:12dgr1401619Z)
- Phosphatidylcholine(18:0/16:0) (MNXM1093749; biggM:pc180160)
- 1-18:0-2-lysophosphatidylcholine (MNXM1091651; biggM:1agpc180)
- Triacylglycerol (14:0/16:1(9Z)/16:0) (MNXM1094159; biggM:tag1401619Z160)

The same reaction in each source database:
- BiGG PLDAGAT_MYRS_HDE_PALM_PC_4_c (Phospholipid: diacylglycerol acyltransferase (14:0/16:1(9Z)/16:0)): 1-18:0-2-lysophosphatidylcholine + Triacylglycerol (14:0/16:1(9Z)/16:0) = 1,2-Diacyl-sn-glycerol(14:0/16:1(9Z)) + Phosphatidylcholine(18:0/16:0)
